Organism: Homo sapiens
Type: enzyme
Location: Cytoplasmic
General function: Involved in DNA binding
Specific function: S-adenosyl-L-methionine + DNA = S-adenosyl-L- homocysteine + DNA containing 5-methylcytosine
Domains: DNA_methylase (PF00145), zf-CXXC (PF02008), BAH (PF01426), DMAP_binding (PF06464), DNMT1-RFD (PF12047)

Associated metabolites:
5-Methylcytosine

Gene Ontology:
Component: nucleus; intracellular membrane-bounded organelle; membrane-bounded organelle; organelle
Function: s-adenosylmethionine-dependent methyltransferase activity; methyltransferase activity; transferase activity, transferring one-carbon groups; dna binding; dna (cytosine-5-)-methyltransferase activity; cation binding; transcription factor binding; ion binding; metal ion binding; binding; catalytic activity; transition metal ion binding; zinc ion binding; transferase activity; nucleic acid binding; protein binding
Process: cellular macromolecule metabolic process; macromolecule metabolic process; metabolic process; dna methylation; dna alkylation; dna modification; dna metabolic process

Protein: Cytosine-specific methyltransferase (UniProt Q59FP7, HMDBP10631)